Relations of Homo sapiens PAFAH1B2 in Recon X, through Pathway Commons
Pathway Commons derived these pairs by rule from the database's reactions. Any PMIDs belong to those reactions, and may not test the pair.

PAFAH1B2 catalyses a step that precedes the step catalysed by AACS [PMID 7669037, 8028668, 8955149, 10843999, 12623130]; ACSS2 [PMID 7669037, 8028668, 8955149, 10843999, 12623130]; ACY1 [PMID 7669037, 8028668, 8955149, 9518469]; ACY3 [PMID 7669037, 8028668, 8252036, 8955149, 10837925]; SLC7A9 [PMID 7669037, 8028668, 8955149, 12739169].
PAFAH1B2 controls consumption of 2-acetyl-1-alkyl-sn-glycero-3-phosphocholine [PMID 7669037, 8028668, 8955149].
PAFAH1B2 controls production of 1-alkyl-sn-glycero-3-phosphocholine [PMID 7669037, 8028668, 8955149]; acetate [PMID 7669037, 8028668, 8955149].
PAFAH1B2 is in a complex with PAFAH1B1; PAFAH1B3.